# Cytosol;Microtubules;Nucleoplasm
Organism: Homo sapiens
Source: HPA subcellular, main location

Members (2):
ACSF2, CRYBG1